ALDH4A1: innate immunity interactions
Curated in InnateDB. Organism: Homo sapiens.

APP physically associates with ALDH4A1 (physical association). protein array, PMID 21832049